# CNR2
Organism: Homo sapiens
Protein name: Cannabinoid receptor 2

Ligands in cell-cell communication lists:
- ADIPOQ (Adiponectin): listed by CellPhoneDB (via LIANA), CellTalkDB, LIANA consensus, NicheNet v2; PMID 32103204
- CCL4 (C-C motif chemokine 4): listed by CellPhoneDB (via LIANA), CellTalkDB, LIANA consensus; PMID 32103204
- Anandamide: listed by MEBOCOST, MetaLinksDB; metabolite receptor; metabolite activation; metabolite binding; score 991; PMID 26900150, 20133390
- MG(0:0/20:4(5Z,8Z,11Z,14Z)/0:0): listed by MEBOCOST, MetaLinksDB; metabolite receptor; metabolite activation; metabolite binding; score 994
- (-)-Morphine: listed by MetaLinksDB; metabolite binding; score 684
- 2-Arachidonyl Glycerol ether: listed by MetaLinksDB; metabolite binding; score 484; score 601
- 2AG (made or released through DAGLA): listed by CellChatDB v2; 2-AG signalling; non-protein signaling; PMID 15115778
- 2AG (made or released through DAGLB): listed by CellChatDB v2; 2-AG signalling; non-protein signaling; PMID 15115778
- 2arachidonoylglycerol (made or released through DAGLA): listed by CellPhoneDB v5; Signaling by Arachidonoylglycerol; ligand-receptor
- 2arachidonoylglycerol (made or released through DAGLB): listed by CellPhoneDB v5; Signaling by Arachidonoylglycerol; ligand-receptor
- AGT (Angiotensinogen): listed by NicheNet v1; predicted
- APLN (Apelin): listed by NicheNet v1; predicted
- Acetaldehyde: listed by MetaLinksDB; metabolite binding; score 322
- Acetylcholine: listed by MetaLinksDB; metabolite activation; score 921
- Adenosine: listed by MetaLinksDB; metabolite binding; score 927
- Alfentanil: listed by MetaLinksDB; metabolite binding; score 273
- Amitriptyline: listed by MetaLinksDB; metabolite binding; score 286
- Amoxapine: listed by MetaLinksDB; metabolite binding; score 214
- Amphetamine: listed by MetaLinksDB; metabolite binding; score 275
- C5 (Complement C5): listed by NicheNet v1; predicted
- CCL19 (C-C motif chemokine 19): listed by NicheNet v1; predicted
- CCL20 (C-C motif chemokine 20): listed by NicheNet v1; predicted
- CCL21 (C-C motif chemokine 21): listed by NicheNet v1; predicted
- CCL25 (C-C motif chemokine 25): listed by NicheNet v1; predicted
- CCL27 (C-C motif chemokine 27): listed by NicheNet v1; predicted
- CCL28 (C-C motif chemokine 28): listed by NicheNet v1; predicted
- CCL5 (C-C motif chemokine 5): listed by NicheNet v1; predicted
- CORT (Cortistatin): listed by NicheNet v1; predicted
- CXCL10 (C-X-C motif chemokine 10): listed by NicheNet v1; predicted
- CXCL11 (C-X-C motif chemokine 11): listed by NicheNet v1; predicted
- CXCL12 (Stromal cell-derived factor 1): listed by NicheNet v1; predicted
- CXCL13 (C-X-C motif chemokine 13): listed by NicheNet v1; predicted
- CXCL16 (C-X-C motif chemokine 16): listed by NicheNet v1; predicted
- CXCL2 (C-X-C motif chemokine 2): listed by NicheNet v1; predicted
- CXCL3 (C-X-C motif chemokine 3): listed by NicheNet v1; predicted
- CXCL5 (C-X-C motif chemokine 5): listed by NicheNet v1; predicted
- CXCL6 (C-X-C motif chemokine 6): listed by NicheNet v1; predicted
- CXCL9 (C-X-C motif chemokine 9): listed by NicheNet v1; predicted
- Carvedilol: listed by MetaLinksDB; metabolite binding; score 274
- Chlorpromazine: listed by MetaLinksDB; metabolite binding; score 267
- Ciprofloxacin: listed by MetaLinksDB; metabolite binding; score 282
- Clenbuterol: listed by MetaLinksDB; metabolite binding; score 276
- Cyclohexylamine: listed by MetaLinksDB; metabolite binding; score 307
- D-Mannose: listed by MetaLinksDB; metabolite binding; score 322
- DAGLA (Diacylglycerol lipase-alpha): listed by OmniPath ligrecextra; PMID 15115778
- DAGLB (Diacylglycerol lipase-beta): listed by OmniPath ligrecextra; PMID 15115778
- Desipramine: listed by MetaLinksDB; metabolite binding; score 280
- Dopamine: listed by MetaLinksDB; metabolite binding; score 947
- GAL (Galanin peptides): listed by NicheNet v1; predicted
- Glycine: listed by MetaLinksDB; metabolite binding; score 283
- Histamine: listed by MetaLinksDB; metabolite binding; score 935; metabolite activation
- INSL5 (Insulin-like peptide INSL5): listed by NicheNet v1; predicted
- N-(2-Hydroxyisobutyl)-2,4,8,10,12-tetradecapentaenamide: listed by MetaLinksDB; metabolite binding; score 420; score 430
- N-Isobutyl-2,4,8,10,12-tetradecapentaenamide: listed by MetaLinksDB; metabolite binding; score 560
- NPY (Pro-neuropeptide Y): listed by NicheNet v1; predicted
- Norepinephrine: listed by MetaLinksDB; metabolite binding; score 922
- Nortriptyline: listed by MetaLinksDB; metabolite binding; score 286
- O-Arachidonoyl Ethanolamine: listed by MetaLinksDB; metabolite activation; score 751
- Oxymetazoline: listed by MetaLinksDB; metabolite binding; score 270
- PA(16:0/16:0): listed by MetaLinksDB; metabolite binding; score 322
- PDYN (Proenkephalin-B): listed by NicheNet v1; predicted
- PE(16:0/16:0): listed by MetaLinksDB; metabolite binding; score 322
- PENK (Proenkephalin-A): listed by NicheNet v1; predicted
- PF4 (Platelet factor 4): listed by NicheNet v1; predicted
- PMCH (Pro-MCH): listed by NicheNet v1; predicted
- PNOC (Prepronociceptin): listed by NicheNet v1; predicted
- POMC (Pro-opiomelanocortin): listed by NicheNet v1; predicted
- PPBP (Platelet basic protein): listed by NicheNet v1; predicted
- PPY (Pancreatic polypeptide prohormone): listed by NicheNet v1; predicted
- PYY (Peptide YY): listed by NicheNet v1; predicted
- Palmitic acid: listed by MetaLinksDB; metabolite binding; score 467; metabolite activation
- Palmitoylethanolamide: listed by MetaLinksDB; metabolite activation; score 897
- Polyoxyethylene 40 monostearate: listed by MetaLinksDB; metabolite binding; score 287
- Prazosin: listed by MetaLinksDB; metabolite binding; score 366
- Prostaglandin E1: listed by MetaLinksDB; metabolite binding; score 271
- Prostaglandin E2: listed by MetaLinksDB; metabolite binding; score 928
- RLN3 (Relaxin-3): listed by NicheNet v1; predicted
- Retinal: listed by MetaLinksDB; metabolite binding; score 322
- SAA1 (Serum amyloid A-1 protein): listed by NicheNet v1; predicted
- SST (Somatostatin): listed by NicheNet v1; predicted
- Serotonin: listed by MetaLinksDB; metabolite binding; score 928
- Tamsulosin: listed by MetaLinksDB; metabolite binding; score 325
- Thioproperazine: listed by MetaLinksDB; metabolite binding; score 275
- Thymidine: listed by MetaLinksDB; metabolite binding; score 205
- Trazodone: listed by MetaLinksDB; metabolite binding; score 209
- Trehalose: listed by MetaLinksDB; metabolite binding; score 322
- Valsartan: listed by MetaLinksDB; metabolite binding; score 417; metabolite activation
- beta-Ionone: listed by MetaLinksDB; metabolite binding; score 322